Biosynthetic pathway of diterpenoid phytoalexins
Deciphering the Role of Phytoalexins in Plant-Microorganism Interactions and Human Health. Philippe Jeandet, et al. Molecules. 2014 Nov;19(11):18033-18056. PMC6271817, F2
